Crat, carnitine O-acetyltransferase (Rattus norvegicus)
=======================================================

Lipid-related gene in the LIPID MAPS Proteome Database (LMP013343). Gene ID 311849. UniProt Q704S8.

Map Location: 3p12
EC Number: 2.3.1.7
Summary: catalyzes the reversible transfer of an acyl group from acyl-CoA thioesters to carnitine; key enzyme in mitochondrial and endoplasmic reticulum metabolic pathways [RGD, Feb 2006]
Catalytic Activity: Acetyl-CoA + carnitine = CoA + O- acetylcarnitine.
Function: Carnitine acetylase is specific for short chain fatty acids. Carnitine acetylase seems to affect the flux through the pyruvate dehydrogenase complex. It may be involved as well in the transport of acetyl-CoA into mitochondria (By similarity)
Similarity: Belongs to the carnitine/choline acetyltransferase family
Subcellular Location: Endoplasmic reticulum . Peroxisome . Mitochondrion inner membrane {ECO:0000305}; Peripheral membrane protein ; Matrix side .
Subunit: Monomer
Tissue Specificity: Expressed in flagella of epididymal sperm
KEGG pathways: Peroxisome
BioCyc pathways: mitochondrial L-carnitine shuttle
Reactome pathways: Beta-oxidation of pristanoyl-CoA; Beta-oxidation of very long chain fatty acids; Metabolism; Metabolism of lipids and lipoproteins; Peroxisomal lipid metabolism
GO function: carnitine O-acetyltransferase activity (IDA)
GO process: fatty acid metabolic process (IDA); transport (IEA)
GO component: endoplasmic reticulum (TAS); mitochondrial inner membrane (IEA); mitochondrion (TAS); peroxisome (TAS)
Domains: Acyltransferase ChoActase/COT/CPT